7-cyano-7-deazaguanine biosynthesis in Burkholderia vietnamiensis (strain G4 / LMG 22486) (Burkholderia cepacia (strain R1808))

Class: Purine metabolism

Member: 7-cyano-7-deazaguanine synthase, gene queC (Bcep1808_3203), UniProt A4JIU1, EC 6.3.4.20
  7-carboxy-7-carbaguanine + NH4(+) + 2 ATP => 7-cyano-7-carbaguanine + 2 AMP + 2 diphosphate + 2 H(+) [RHEA:27982]
  7-carboxy-7-carbaguanine + ATP + H(+) => 7-carboxyadenylyl-7-carbaguanine + diphosphate [RHEA:85175]
  7-carboxyadenylyl-7-carbaguanine + NH4(+) => 7-amido-7-carbaguanine + AMP + 2 H(+) [RHEA:85179]
  7-amido-7-carbaguanine + ATP => 7-iminomethyladenylyl-7-carbaguanine + diphosphate [RHEA:85183]
  7-iminomethyladenylyl-7-carbaguanine => 7-cyano-7-carbaguanine + AMP + H(+) [RHEA:85187]
  Cofactors: Zn(2+)
  Function: Catalyzes the ATP-dependent conversion of 7-carboxy-7-deazaguanine (CDG) to 7-cyano-7-deazaguanine (preQ(0)).
  Evidence for the pathway: by sequence model
